Reaction catalysed:
- L-lysyl-[peptidyl-carrier protein] + 2 (3R)-3-isocyanylbutanoyl-[ACP] + 2 NADPH = (2S)-2,6-bis[(3R)-3-isocyanobutanamido]hexan-1-ol + holo-[peptidyl-carrier protein] + 2 holo-[ACP] + 2 NADP(+)
Rhea reactions: L-lysyl-[peptidyl-carrier protein] + 2 (3R)-3-isocyanylbutanoyl-[ACP] + 2 NADPH = (2S)-2,6-bis[(3R)-3-isocyanobutanamido]hexan-1-ol + holo-[peptidyl-carrier protein] + 2 holo-[ACP] + 2 NADP(+) (RHEA:82171)
Cofactors recorded on its proteins: pantetheine 4'-phosphate (1)

Swiss-Prot proteins (1 in 1 organisms):
- Streptomyces coeruleorubidus: scoA (P0DX16)

This is EC 2.3.1.329, isonitrile lipopeptide synthase.
Class: Transferases (EC 2.-.-.-) > Acyltransferases (EC 2.3.-.-) > Transferring groups other than amino-acyl groups (EC 2.3.1.-)
Comments:
- The enzyme, found in some actinobacterial species, is a non-ribosomal peptide synthase (NRPS).
- Adenylation and thiolation domains of the enzyme activate a lysine residue and load it on the enzyme (this activity is described separately as EC 6.2.1.77).
- A condensation domain catalyzes the condensation of two isonitrile-containing moieties to both amino groups of the lysine, a rare activity in non-ribosomal peptide biosynthesis.
- A reductase domain catalyzes a four-electron reduction, releasing the product from the NRPS with a terminal alcohol group.
